Malonyl-CoA biosynthesis in Crocosphaera subtropica (strain ATCC 51142 / BH68) (Cyanothece sp. (strain ATCC 51142))

Class: Lipid metabolism

Sub-pathway: malonyl-CoA from acetyl-CoA
Step 1 of 1: Acetyl-coenzyme A carboxylase carboxyl transferase subunit alpha, gene accA (cce_3933), UniProt B1WPW6, EC 2.1.3.15
  N(6)-carboxybiotinyl-L-lysyl-[protein] + acetyl-CoA = N(6)-biotinyl-L-lysyl-[protein] + malonyl-CoA [RHEA:54728]
  Location: Cytoplasm
  Evidence for the pathway: by sequence model
Step 1 of 1: Acetyl-coenzyme A carboxylase carboxyl transferase subunit beta, gene accD (cce_2082), UniProt B1WNK3, EC 2.1.3.15
  N(6)-carboxybiotinyl-L-lysyl-[protein] + acetyl-CoA = N(6)-biotinyl-L-lysyl-[protein] + malonyl-CoA [RHEA:54728]
  Cofactors: Zn(2+)
  Location: Cytoplasm
  Function: Component of the acetyl coenzyme A carboxylase (ACC) complex. Biotin carboxylase (BC) catalyzes the carboxylation of biotin on its carrier protein (BCCP) and then the CO(2) group is transferred by the transcarboxylase to acetyl-CoA to form malonyl-CoA.
  Evidence for the pathway: by sequence model
